Organism: Homo sapiens

Regulation collected from pathway and interaction resources:
NEK1 (Serine/threonine-protein kinase Nek1) acts on [this gene product] [HPRD, PhosphoPoint, SPIKE; PMID 14690447]
E2F1 (Transcription factor E2F1) represses transcription of [this gene product] [PAZAR, TFactS, TRRUST, DoRothEA confidence A; PMID 20713352, 22768064]
E2F4 (Transcription factor E2F4) induces transcription of [this gene product] [ExTRI, HTRIdb, NTNU.Curated; PMID 20713352, 17531812]
E2F6 (Transcription factor E2F6) induces transcription of [this gene product] [ExTRI, NTNU.Curated; PMID 20713352]
Binding partners, no direction known: ATF7IP [HPRD, SPIKE; PMID 15231748]; RNF11 [HPRD, SPIKE; PMID 14755250]

Intercellular roles and location: intracellular

Target: ZNF350
Identifier: Q9GZX5
Protein name: Zinc finger protein 350